Ifi209 (MGI:MGI:2138243)
GO-CAM causal activity model. Organism: Mus musculus.

Annotated activities:
- Ifi209 acts causally upstream of or within cellular response to interferon-beta [PMID 19158679]